Regulon: LsrR regulon
Organism: Escherichia coli K-12 MG1655
Source: RegulonDB 14.5
Regulator type: transcriptionFactor
Targets: 9 genes (0 activated, 9 repressed, 0 both)
Site symmetry: inverted-repeat
Sequences: binding site in capitals, flanks in lower case
Using particular analysis and high-throughput analysis (microarrays), it was established that LsrR regulates expression of many genes involved in several processes, such as autoinducer 2 uptake and processing , biofilm architecture , host invasion, stress responses, and foreign DNA, among others . It also regulates the expression of small riboregulators . LrsR pertains to the quorum-sensing system, which involves autoinducer-based bacterial cell-to-cell communication . It was demonstrated in Salmonella enterica serovar Typhimurium that LsrR directly senses and binds the molecule 4,5-dihydroxy-2,3-pentanedione (DPD), phosphorylated and dephosphorylated .
Encoded by: lsrR
Also called: YdeW; LsrR
Active forms: DNA-binding transcriptional repressor LsrR
Inactive forms: LsrR-(2R,4S)-2-methyl-2,3,3,4-tetrahydroxytetrahydrofuran, LsrR-(2S)-2-hydroxy-3,4-dioxopentyl phosphate, LsrR-autoinducer 2
Effectors that inactivate it: autoinducer 2, (2S)-2-hydroxy-3,4-dioxopentyl phosphate, (4S)-4,5-dihydroxypentane-2,3-dione

Regulated transcription units and genes:
- lsrACDBFG-tam (promoter lsrAp, sigma38): lsrA, Autoinducer-2 ABC transporter ATP binding subunit; lsrC, Autoinducer-2 ABC transporter membrane subunit LsrC; lsrD, Autoinducer-2 ABC transporter membrane subunit LsrD; lsrB, Autoinducer-2 ABC transporter periplasmic binding protein; lsrF, 3-hydroxy-2,4-pentadione 5-phosphate thiolase; lsrG, (4S)-4-hydroxy-5-phosphonooxypentane-2,3-dione isomerase; tam, trans-aconitate 2-methyltransferase
    repressor, site atacatttgtTCAAAACTCACCTGCAAAACTGAACGGGGGaaatatgcaa at 11.5 from the transcription start; confirmed evidence (binding of purified proteins; site mutation; gene expression analysis). PMID 15743955, 19636340
- lsrRK (promoter lsrRp, sigma70): lsrR, DNA-binding transcriptional repressor LsrR; lsrK, autoinducer-2 kinase
    repressor, site gagcaagaacTGAACAATTGCATTAAAGATTTAAATATGTtcaaagtgaa at -18.5 from the transcription start; confirmed evidence (binding of purified proteins; site mutation; gene expression analysis). PMID 16321939, 19636340, 23589368
